Drug: Etifoxine (INN/BAN)
KEGG drug D07320

## Properties
  Formula: C17H17ClN2O
  Exact mass: 300.1029
  Mol weight: 300.78

## Efficacy
  Antianxiety, Tranquilizer

## Interactions
  Drug interaction

## Classification
  Anatomical Therapeutic Chemical (ATC) classification > N NERVOUS SYSTEM > N05 PSYCHOLEPTICS > N05B ANXIOLYTICS > N05BX Other anxiolytics > N05BX03 Etifoxine

## Comment
  ATC code: N05BX03
  Chemical structure group: DG00914

## Cross-references
  CAS: 21715-46-8
  PubChem: 51091657
  LigandBox: D07320
  NIKKAJI: J11.155D
